An enzyme

[Reaction]
  5'-O-phosphonoadenylyl-(3'->5')-adenosine + H2O = 2 AMP

[Reactions in KEGG]
  5'-O-Phosphonoadenylyl-(3'->5')-adenosine + H2O <=> 2 AMP (R12346)

[Substrates]
  5'-O-phosphonoadenylyl-(3'->5')-adenosine; H2O

[Products]
  AMP

The enzyme described above: pApA phosphodiesterase
EC 3.1.4.60
Class: Hydrolases > Acting on ester bonds > Phosphoric-diester hydrolases
Systematic name: 5'-O-phosphonoadenylyl-(3'->5')-adenosine phosphohydrolase
Also called: pde2 (gene name); pApA hydrolase

[Comment]
  The enzyme, characterized from the Gram-positive bacterium Staphylococcus aureus, is a cytoplasmic protein that contains a DHH/DHHA1 domain. It can act on cyclic di-3',5'-adenylate with a much lower activity (cf. EC 3.1.4.59, cyclic-di-AMP phosphodiesterase). Activity requires Mn2+ and is inhibited by ppGpp.

[History]
  EC 3.1.4.60 created 2019

[References]
  Bai Y et al. Two DHH subfamily 1 proteins in Streptococcus pneumoniae possess cyclic di-AMP phosphodiesterase activity and affect bacterial growth and virulence. J Bacteriol 195:5123-32 (2013) PMID:24013631
  Ye M et al. DhhP, a cyclic di-AMP phosphodiesterase of Borrelia burgdorferi, is essential for cell growth and virulence. Infect Immun 82:1840-9 (2014) PMID:24566626
  Tang Q et al. Functional Analysis of a c-di-AMP-specific Phosphodiesterase MsPDE from Mycobacterium smegmatis. Int J Biol Sci 11:813-24 (2015) PMID:26078723
  Kuipers K et al. Highly conserved nucleotide phosphatase essential for membrane lipid homeostasis  in Streptococcus pneumoniae. Mol Microbiol 101:12-26 (2016) PMID:26691161
  Bowman L et al. New Insights into the Cyclic Di-adenosine Monophosphate (c-di-AMP) Degradation Pathway and the Requirement of the Cyclic Dinucleotide for Acid Stress Resistance in Staphylococcus aureus. J Biol Chem 291:26970-26986 (2016) PMID:27834680
